N-(1-ethylpropyl)-(3-methoxy-5-(2-methoxy-4-trifluoromethoxyphenyl)-6-methyl-pyrazin-2-yl)amine
Rattus norvegicus, Comparative Toxicogenomics Database, MeSH C561056

Interactions in context:
- N-(1-ethylpropyl)-(3-methoxy-5-(2-methoxy-4-trifluoromethoxyphenyl)-6-methyl-pyrazin-2-yl)amine binds to and results in decreased activity of CRHR1 protein (PMID 21618986)
